Relations of Homo sapiens LINC02140 in Comparative Toxicogenomics Database, through Pathway Commons

LINC02140 is affected by methylmercury chloride [PMID 28001369].